One subsystem of iECDH1ME8569_1439, a genome-scale metabolic model of Escherichia coli DH1: 73 reactions and 62 genes.
The model file names no subsystems; reactions are grouped by the subsystem or pathway that their identifiers have in BiGG, VMH, KEGG or MetaCyc, so a group may be only a fragment of its pathway.

1. Enterobacterial common antigen transferase (flippase, cytoplasm to periplasm)
   Undecaprenyl-diphospho N-acetylglucosamine-N-acetylmannosaminuronate-N-acetamido-4,6-dideoxy-D-galactose [cytosol] → Undecaprenyl-diphospho N-acetylglucosamine-N-acetylmannosaminuronate-N-acetamido-4,6-dideoxy-D-galactose [periplasm]
   Genes: wzxE [ECDH1ME8569_3674]

2. Enterobacterial common antigen polymerase (periplasm)
   2 Undecaprenyl-diphospho N-acetylglucosamine-N-acetylmannosaminuronate-N-acetamido-4,6-dideoxy-D-galactose → (enterobacterial common antigen)x2 undecaprenyl-diphosphate + H+ + Undecaprenyl diphosphate  (periplasm)
   Genes: wzyE [ECDH1ME8569_3676] and wzzE [ECDH1ME8569_3667]

3. Enterobacterial common antigen polymerase (periplasm)
   (enterobacterial common antigen)x2 undecaprenyl-diphosphate + Undecaprenyl-diphospho N-acetylglucosamine-N-acetylmannosaminuronate-N-acetamido-4,6-dideoxy-D-galactose → (enterobacterial common antigen)x3 undecaprenyl-diphosphate + H+ + Undecaprenyl diphosphate  (periplasm)
   Genes: wzyE [ECDH1ME8569_3676] and wzzE [ECDH1ME8569_3667]

4. Enterobacterial common antigen polymerase (periplasm)
   (enterobacterial common antigen)x3 undecaprenyl-diphosphate + Undecaprenyl-diphospho N-acetylglucosamine-N-acetylmannosaminuronate-N-acetamido-4,6-dideoxy-D-galactose → (enterobacterial common antigen)x4 undecaprenyl-diphosphate + H+ + Undecaprenyl diphosphate  (periplasm)
   Genes: wzyE [ECDH1ME8569_3676] and wzzE [ECDH1ME8569_3667]

5. Enterobacterial common antigen (x4) O-antigen ligase (periplasm)
   Core oligosaccharide lipid A + (enterobacterial common antigen)x4 undecaprenyl-diphosphate → (enterobacterial common antigen)x4 core oligosaccharide lipid A + H+ + Undecaprenyl diphosphate  (periplasm)
   Genes: rfaL [ECDH1ME8569_3507]

6. Enterobacterial common antigen (x4) core oligosaccharide lipid A transport via ABC system (periplasm to extracellular)
   ATP [cytosol] + (enterobacterial common antigen)x4 core oligosaccharide lipid A [periplasm] + H2O [cytosol] → ADP [cytosol] + (enterobacterial common antigen)x4 core oligosaccharide lipid A [extracellular space] + H+ [cytosol] + Phosphate [cytosol]
   Genes: lptA [ECDH1ME8569_3089] and lptB [ECDH1ME8569_3090] and yrbK [ECDH1ME8569_3088] and yjgP [ECDH1ME8569_4115] and yjgQ [ECDH1ME8569_4116]

7. Lipid A core kinase (periplasm)
   Core oligosaccharide lipid A + Undecaprenyl diphosphate → Core oligosaccharide lipid A diphosphate + Undecaprenyl phosphate  (periplasm)
   Genes: yeiU [ECDH1ME8569_2111]

8. Core oligosaccharide lipid A diphosphate transport via ABC system (periplasm to extracellular)
   ATP [cytosol] + Core oligosaccharide lipid A diphosphate [periplasm] + H2O [cytosol] → ADP [cytosol] + Core oligosaccharide lipid A diphosphate [extracellular space] + H+ [cytosol] + Phosphate [cytosol]
   Genes: lptA [ECDH1ME8569_3089] and lptB [ECDH1ME8569_3090] and yrbK [ECDH1ME8569_3088] and yjgP [ECDH1ME8569_4115] and yjgQ [ECDH1ME8569_4116]

9. Undecaprenyl phosphate transport (cytoplasm to periplasm)
   Undecaprenyl phosphate [periplasm] → Undecaprenyl phosphate [cytosol]

10. Undecaprenyl phosphate-L-Ara4FN transferase
   Undecaprenyl phosphate + Uridine 5''-diphospho-{beta}-4-deoxy-4-formamido-L-arabinose → Undecaprenyl phosphate-4-amino-4-formyl-L-arabinose + UDP  (cytosol)
   Genes: arnC [ECDH1ME8569_2190]

11. Undecaprenyl phosphate-L-Ara4FN formylase
   H2O + Undecaprenyl phosphate-4-amino-4-formyl-L-arabinose → Formate + Undecaprenyl phosphate-4-amino-4-deoxy-L-arabinose  (cytosol)
   Genes: arnD [ECDH1ME8569_2192]

12. Transport (cytoplasm to periplasm)
   Undecaprenyl phosphate-4-amino-4-deoxy-L-arabinose [cytosol] → Undecaprenyl phosphate-4-amino-4-deoxy-L-arabinose [periplasm]
   Genes: yfbW [ECDH1ME8569_2194] and arnF [ECDH1ME8569_2195]

13. 4-amino-4-deoxy-L-arabinotransferase (LPS lipid A modification, periplasmic face of membrane))
   Core oligosaccharide lipid A + Undecaprenyl phosphate-4-amino-4-deoxy-L-arabinose → 4-Amino-4-deoxy-L-arabinose modified core oligosaccharide lipid A + Undecaprenyl phosphate  (periplasm)
   Genes: arnT [ECDH1ME8569_2193]

14. Arabinose modified core oligosaccharide lipid A transport via ABC system (periplasm to extracellular)
   4-Amino-4-deoxy-L-arabinose modified core oligosaccharide lipid A [periplasm] + ATP [cytosol] + H2O [cytosol] → 4-Amino-4-deoxy-L-arabinose modified core oligosaccharide lipid A [extracellular space] + ADP [cytosol] + H+ [cytosol] + Phosphate [cytosol]
   Genes: lptA [ECDH1ME8569_3089] and lptB [ECDH1ME8569_3090] and yrbK [ECDH1ME8569_3088] and yjgP [ECDH1ME8569_4115] and yjgQ [ECDH1ME8569_4116]

15. KDO(2)-lipid IV A transport via ABC system (periplasm to extracellular)
   ATP [cytosol] + H2O [cytosol] + KDO(2)-lipid IV(A) [periplasm] → ADP [cytosol] + H+ [cytosol] + KDO(2)-lipid IV(A) [extracellular space] + Phosphate [cytosol]
   Genes: lptA [ECDH1ME8569_3089] and lptB [ECDH1ME8569_3090] and yrbK [ECDH1ME8569_3088] and yjgP [ECDH1ME8569_4115] and yjgQ [ECDH1ME8569_4116]

16. 3-deoxy -D-manno-octulosonic -acid 8-phosphate synthase, EC 2.5.1.55
   D-Arabinose 5-phosphate + H2O + Phosphoenolpyruvate → 3-Deoxy-D-manno-octulosonate 8-phosphate + Phosphate  (cytosol)
   Genes: kdsA [ECDH1ME8569_1154]

17. 3-deoxy-manno-octulosonate-8-phosphatase, EC 3.1.3.45
   H2O + 3-Deoxy-D-manno-octulosonate 8-phosphate → 3-Deoxy-D-manno-2-octulosonate + Phosphate  (cytosol)
   Genes: kdsC [ECDH1ME8569_3087]

18. 3-deoxy-manno-octulosonate cytidylyltransferase, EC 2.7.7.38
   CTP + 3-Deoxy-D-manno-2-octulosonate → CMP-3-deoxy-D-manno-octulosonate + Diphosphate  (cytosol)
   Genes: kdsB [ECDH1ME8569_0869]

19. 3-deoxy-D-manno-octulosonic acid transferase, EC 2.4.99.12
   CMP-3-deoxy-D-manno-octulosonate + 2,3,2'3'-Tetrakis(beta-hydroxymyristoyl)-D-glucosaminyl-1,6-beta-D-glucosamine 1,4'-bisphosphate → CMP + H+ + KDO-lipid IV(A)  (cytosol)
   Genes: waaA [ECDH1ME8569_3518]

20. 3-deoxy-D-manno-octulosonic acid transferase, EC 2.4.99.13
   CMP-3-deoxy-D-manno-octulosonate + KDO-lipid IV(A) → CMP + H+ + KDO(2)-lipid IV(A)  (cytosol)
   Genes: waaA [ECDH1ME8569_3518]

21. Endotoxin Synthesis (lauroyl transferase), EC 2.3.1.241
   Dodecanoyl-ACP (n-C12:0ACP) + KDO(2)-lipid IV(A) → Acyl carrier protein + KDO(2)-lipid IV(A) with laurate  (cytosol)
   Genes: lpxL [ECDH1ME8569_0989]

22. UDP-N-acetylglucosamine acyltransferase, EC 2.3.1.129
   (R)-3-Hydroxytetradecanoyl-[acyl-carrier protein] + UDP-N-acetyl-D-glucosamine ⇌ Acyl carrier protein + UDP-3-O-(3-hydroxytetradecanoyl)-N-acetylglucosamine  (cytosol)
   Genes: acpP [ECDH1ME8569_1029] and lpxA [ECDH1ME8569_0174]

23. UDP-3-O-acetylglucosamine deacetylase, EC 3.5.1.108
   H2O + UDP-3-O-(3-hydroxytetradecanoyl)-N-acetylglucosamine → Acetate + UDP-3-O-(3-hydroxytetradecanoyl)-D-glucosamine  (cytosol)
   Genes: lpxC [ECDH1ME8569_0093]

24. UDP-3-O-(3-hydroxymyristoyl)glucosamine acyltransferase, EC 2.3.1.191
   (R)-3-Hydroxytetradecanoyl-[acyl-carrier protein] + UDP-3-O-(3-hydroxytetradecanoyl)-D-glucosamine → Acyl carrier protein + H+ + UDP-2,3-bis(3-hydroxytetradecanoyl)glucosamine  (cytosol)
   Genes: lpxD [ECDH1ME8569_0172]

25. Lipid A disaccaride synthase, EC 2.4.1.182
   2,3-Bis(3-hydroxytetradecanoyl)-beta-D-glucosaminyl 1-phosphate + UDP-2,3-bis(3-hydroxytetradecanoyl)glucosamine → H+ + Lipid A Disaccharide + UDP  (cytosol)
   Genes: lpxB [ECDH1ME8569_0175]

26. Tetraacyldisaccharide 4'kinase, EC 2.7.1.130
   ATP + Lipid A Disaccharide → ADP + H+ + 2,3,2'3'-Tetrakis(beta-hydroxymyristoyl)-D-glucosaminyl-1,6-beta-D-glucosamine 1,4'-bisphosphate  (cytosol)
   Genes: lpxK [ECDH1ME8569_0866]

27. UDP-sugar hydrolase, EC 3.6.1.54
   H2O + UDP-2,3-bis(3-hydroxytetradecanoyl)glucosamine → 2 H+ + 2,3-Bis(3-hydroxytetradecanoyl)-beta-D-glucosaminyl 1-phosphate + UMP  (cytosol)
   Genes: lpxH [ECDH1ME8569_0509]

28. Endotoxin Synthesis (myristoyl transferase), EC 2.3.1.243
   KDO(2)-lipid IV(A) with laurate + Myristoyl-ACP (n-C14:0ACP) → Acyl carrier protein + KDO(2)-lipid (A)  (cytosol)
   Genes: ECDH1ME8569_o0035

29. Heptosyltransferase I (LPS core synthesis), EC 2.4
   ADP-L-glycero-D-manno-heptose + KDO(2)-lipid (A) → ADP + H+ + Heptosyl-kdo2-lipidA  (cytosol)
   Genes: rfaC [ECDH1ME8569_3506]

30. Heptosyltransferase II (LPS core synthesis), EC 2
   ADP-L-glycero-D-manno-heptose + Heptosyl-kdo2-lipidA → ADP + H+ + Heptosyl-heptosyl-kdo2-lipidA  (cytosol)
   Genes: rfaF [ECDH1ME8569_3505]

31. LPS heptose kinase I (LPS core synthesis)
   ATP + Heptosyl-heptosyl-kdo2-lipidA → ADP + H+ + Phospho-heptosyl-heptosyl-kdo2-lipidA  (cytosol)
   Genes: rfaP [ECDH1ME8569_3515]

32. Heptosyltransferase III (LPS core synthesis)
   ADP-L-glycero-D-manno-heptose + Phospho-heptosyl-heptosyl-kdo2-lipidA → ADP + H+ + Heptosyl-phospho-heptosyl-heptosyl-kdo2-lipidA  (cytosol)
   Genes: rfaQ [ECDH1ME8569_3517]

33. LPS heptose kinase II (LPS core synthesis)
   ATP + Heptosyl-phospho-heptosyl-heptosyl-kdo2-lipidA → ADP + H+ + Phospho-heptosyl-phospho-heptosyl-heptosyl-kdo2-lipidA  (cytosol)
   Genes: rfaY [ECDH1ME8569_3510]

34. 3-deoxy-D-manno-octulosonic acid transferase III (LPS core biosynthesis)
   CMP-3-deoxy-D-manno-octulosonate + Phospho-heptosyl-phospho-heptosyl-heptosyl-kdo2-lipidA → CMP + H+ + Kdo-phospho-heptosyl-phospho-heptosyl-heptosyl-kdo2-lipidA  (cytosol)
   Genes: rfaZ [ECDH1ME8569_3509]

35. Rhamnosyltransferase I (LPS core biosynthesis)
   DTDP-L-rhamnose + Kdo-phospho-heptosyl-phospho-heptosyl-heptosyl-kdo2-lipidA → DTDP + H+ + Inner core oligosaccharide lipid A (E coli)  (cytosol)
   Genes: rfaS [ECDH1ME8569_3514]

36. Glucosyltransferase I (LPS core synthesis)
   Inner core oligosaccharide lipid A (E coli) + UDPglucose → Glucosyl-inner core oligosaccharide lipid A + H+ + UDP  (cytosol)
   Genes: rfaG [ECDH1ME8569_3516]

37. Galactosyltransferase I (LPS core synthesis)
   Glucosyl-inner core oligosaccharide lipid A + UDPglucose → Galactosyl-glucosyl-inner core oligosaccharide lipid A + H+ + UDP  (cytosol)
   Genes: rfaB [ECDH1ME8569_3513]

38. Glucosyltransferase II (LPS core synthesis)
   Galactosyl-glucosyl-inner core oligosaccharide lipid A + UDPglucose → Glucosyl-galactosyl-glucosyl-inner core oligosaccharide lipid A + H+ + UDP  (cytosol)
   Genes: rfaI [ECDH1ME8569_3512]

39. Glucosyltransferase III (LPS core synthesis)
   Glucosyl-galactosyl-glucosyl-inner core oligosaccharide lipid A + UDPglucose → Glucosyl-glucosyl-galactosyl-glucosyl-inner core oligosaccharide lipid A + H+ + UDP  (cytosol)
   Genes: rfaJ [ECDH1ME8569_3511]

40. Heptosyltransferase IV (LPS core synthesis), EC 2.4.1.56
   ADP-L-glycero-D-manno-heptose + Glucosyl-glucosyl-galactosyl-glucosyl-inner core oligosaccharide lipid A → ADP + Core oligosaccharide lipid A + H+  (cytosol)
   Genes: waaU [ECDH1ME8569_3508]

41. Core oligosaccharide lipid A transport via ABC system (periplasm)
   ATP [cytosol] + Core oligosaccharide lipid A [cytosol] + H2O [cytosol] → ADP [cytosol] + Core oligosaccharide lipid A [periplasm] + H+ [cytosol] + Phosphate [cytosol]
   Genes: msbA [ECDH1ME8569_0865]

42. Core oligosaccharide lipid A transport via ABC system (periplasm to extracellular)
   ATP [cytosol] + Core oligosaccharide lipid A [periplasm] + H2O [cytosol] → ADP [cytosol] + Core oligosaccharide lipid A [extracellular space] + H+ [cytosol] + Phosphate [cytosol]
   Genes: lptA [ECDH1ME8569_3089] and lptB [ECDH1ME8569_3090] and yrbK [ECDH1ME8569_3088] and yjgP [ECDH1ME8569_4115] and yjgQ [ECDH1ME8569_4116]

43. Core oligosaccharide lipid A:hexadecanoate transferase (n-C16:0) (extracellular membrane)
   Core oligosaccharide lipid A + H+ + Hexadecanoate (n-C16:0) → H2O + Hepta-acylated core oligosaccharide lipid A (E. coli)  (extracellular space)
   Genes: pagP [ECDH1ME8569_0591]

44. O16 anitgen (x4) ligase (periplasm)
   Core oligosaccharide lipid A + (O16 antigen)x4 undecaprenyl diphosphate → H+ + (O16 antigen)x4 core oligosaccharide lipid A + Undecaprenyl diphosphate  (periplasm)
   Genes: rfaL [ECDH1ME8569_3507]

45. O16 antigen (x4) core oligosaccharide lipid A transport via ABC system (periplasm to extracellular)
   ATP [cytosol] + H2O [cytosol] + (O16 antigen)x4 core oligosaccharide lipid A [periplasm] → ADP [cytosol] + H+ [cytosol] + (O16 antigen)x4 core oligosaccharide lipid A [extracellular space] + Phosphate [cytosol]
   Genes: lptA [ECDH1ME8569_3089] and lptB [ECDH1ME8569_3090] and yrbK [ECDH1ME8569_3088] and yjgP [ECDH1ME8569_4115] and yjgQ [ECDH1ME8569_4116]

46. Lipid A transport via ABC system (periplasm)
   ATP [cytosol] + H2O [cytosol] + KDO(2)-lipid (A) [cytosol] → ADP [cytosol] + H+ [cytosol] + KDO(2)-lipid (A) [periplasm] + Phosphate [cytosol]
   Genes: msbA [ECDH1ME8569_0865]

47. Lipid A transport via ABC system (periplasm to extracellular)
   ATP [cytosol] + H2O [cytosol] + KDO(2)-lipid (A) [periplasm] → ADP [cytosol] + H+ [cytosol] + KDO(2)-lipid (A) [extracellular space] + Phosphate [cytosol]
   Genes: lptA [ECDH1ME8569_3089] and lptB [ECDH1ME8569_3090] and yrbK [ECDH1ME8569_3088] and yjgP [ECDH1ME8569_4115] and yjgQ [ECDH1ME8569_4116]

48. Lipid A:hexadecanoate transferase (n-C16:0) (extracellular membrane)
   H+ + Hexadecanoate (n-C16:0) + KDO(2)-lipid (A) → H2O + Hepta-acylated KDO(2)-lipid (A)  (extracellular space)
   Genes: pagP [ECDH1ME8569_0591]

49. Phosphoethanolamine transferase (c-C16:1)
   KDO(2)-lipid (A) + Phosphatidylethanolamine (dihexadec-9enoyl, n-C16:1) → 1,2-Diacyl-sn-glycerol (dihexadec-9-enoyl, n-C16:1) + Phosphoethanolamine KDO(2)-lipid (A)  (periplasm)
   Genes: eptB [ECDH1ME8569_3425]

50. Phosphoethanolamine lipid A transport via ABC system (periplasm to extracellular)
   ATP [cytosol] + Phosphoethanolamine KDO(2)-lipid (A) [periplasm] + H2O [cytosol] → ADP [cytosol] + Phosphoethanolamine KDO(2)-lipid (A) [extracellular space] + H+ [cytosol] + Phosphate [cytosol]
   Genes: lptA [ECDH1ME8569_3089] and lptB [ECDH1ME8569_3090] and yrbK [ECDH1ME8569_3088] and yjgP [ECDH1ME8569_4115] and yjgQ [ECDH1ME8569_4116]

51. Phosphoethanolamine transferase (c-C16:1)
   KDO(2)-lipid (A) + Phosphatidylethanolamine (dioctadec-11-enoyl, n-C18:1) → 1,2-Diacyl-sn-glycerol (dioctadec-11-enoyl, n-C18:1) + Phosphoethanolamine KDO(2)-lipid (A)  (periplasm)
   Genes: eptB [ECDH1ME8569_3425]

52. Endotoxin Synthesis (palmitoleoyl ACP)
   Cis-hexadec-9-enoyl-[acyl-carrier protein] (n-C16:1) + KDO(2)-lipid IV(A) → Acyl carrier protein + KDO(2)-lipid IV(A) with palmitoleoyl  (cytosol)
   Genes: ddg [ECDH1ME8569_2317]

53. Endotoxin Synthesis (myristoyl transferase)
   KDO(2)-lipid IV(A) with palmitoleoyl + Myristoyl-ACP (n-C14:0ACP) → Acyl carrier protein + Cold adapted KDO(2)-lipid (A)  (cytosol)
   Genes: ECDH1ME8569_o0035

54. Lipid (cold) A transport via ABC system (periplasm)
   ATP [cytosol] + H2O [cytosol] + Cold adapted KDO(2)-lipid (A) [cytosol] → ADP [cytosol] + H+ [cytosol] + Cold adapted KDO(2)-lipid (A) [periplasm] + Phosphate [cytosol]
   Genes: msbA [ECDH1ME8569_0865]

55. Cold lipid A transport via ABC system (periplasm to extracellular)
   ATP [cytosol] + H2O [cytosol] + Cold adapted KDO(2)-lipid (A) [periplasm] → ADP [cytosol] + H+ [cytosol] + Cold adapted KDO(2)-lipid (A) [extracellular space] + Phosphate [cytosol]
   Genes: lptA [ECDH1ME8569_3089] and lptB [ECDH1ME8569_3090] and yrbK [ECDH1ME8569_3088] and yjgP [ECDH1ME8569_4115] and yjgQ [ECDH1ME8569_4116]

56. Sedoheptulose 7-phosphate isomerase, EC 5.3.1.28
   Sedoheptulose 7-phosphate → D-Glycero-D-manno-heptose 7-phosphate  (cytosol)
   Genes: lpcA [ECDH1ME8569_0210]

57. D-glycero-D-manno-heptose 7-phosphate kinase
   ATP + D-Glycero-D-manno-heptose 7-phosphate → ADP + D-Glycero-D-manno-heptose 1,7-bisphosphate + H+  (cytosol)
   Genes: rfaE [ECDH1ME8569_2949]

58. D-glycero-D-manno-heptose 1,7-bisphosphate phosphatase
   D-Glycero-D-manno-heptose 1,7-bisphosphate + H2O → D-Glycero-D-manno-heptose 1-phosphate + Phosphate  (cytosol)
   Genes: gmhB [ECDH1ME8569_0194]

59. D-glycero-D-manno-hepose 1-phosphate adenyltransferase, EC 2.7.7.70
   ATP + D-Glycero-D-manno-heptose 1-phosphate + H+ → ADP-D-glycero-D-manno-heptose + Diphosphate  (cytosol)
   Genes: rfaE [ECDH1ME8569_2949]

60. ADP-D-glycero-D-manno-heptose epimerase, EC 5.1.3.20
   ADP-D-glycero-D-manno-heptose → ADP-L-glycero-D-manno-heptose  (cytosol)
   Genes: rfaD [ECDH1ME8569_3504]

61. UDP-glucuronate C-4'' decarboxylase, EC 1.1.1.305
   NAD+ + UDP-D-glucuronate → CO2 + NADH + UDP-4-keto-pyranose  (cytosol)
   Genes: arnA [ECDH1ME8569_2191]

62. UDP-4''-ketopentose:UDP-4-amino-4-deoxy-L-arabinose aminotransferase, EC 2.6.1.87
   L-Glutamate + UDP-4-keto-pyranose ⇌ 2-Oxoglutarate + Uridine 5''-diphospho-{beta}-4-deoxy-4-amino-L-arabinose  (cytosol)
   Genes: yfbE [ECDH1ME8569_2189]

63. UDP-L-Ara4N formyltransferase, EC 2.1.2.13
   10-Formyltetrahydrofolate + Uridine 5''-diphospho-{beta}-4-deoxy-4-amino-L-arabinose → H+ + 5,6,7,8-Tetrahydrofolate + Uridine 5''-diphospho-{beta}-4-deoxy-4-formamido-L-arabinose  (cytosol)
   Genes: arnA [ECDH1ME8569_2191]

64. Rhamanosyl-N-acetylglucosamyl-undecaprenyl diphosphate O-acetyltransferase (LPS O16 antigen biosynthesis)
   Acetyl-CoA + Rhamanosyl-N-acetylglucosamyl-undecaprenyl diphosphate → O-acetyl-rhamanosyl-N-acetylglucosamyl-undecaprenyl diphosphate + CoA  (cytosol)
   Genes: wbbJ [ECDH1ME8569_1970]

65. Glucosyltransferase I (LPS O16 antigen biosynthesis)
   O-acetyl-rhamanosyl-N-acetylglucosamyl-undecaprenyl diphosphate + UDPglucose → Glucosyl-O-acetyl-rhamanosyl-N-acetylglucosamyl-undecaprenyl diphosphate + H+ + UDP  (cytosol)
   Genes: wbbK [ECDH1ME8569_1969]

66. Galactofuranosyltransferase (LPS O16 antigen biosynthesis)
   Glucosyl-O-acetyl-rhamanosyl-N-acetylglucosamyl-undecaprenyl diphosphate + UDP-D-galacto-1,4-furanose → Galactofuranosyl-glucosyl-O-acetyl-rhamanosyl-N-acetylglucosamyl-undecaprenyl diphosphate + H+ + UDP  (cytosol)
   Genes: wbbI [ECDH1ME8569_1971]

67. Glucosyltransferase II (LPS O16 antigen biosynthesis)
   Galactofuranosyl-glucosyl-O-acetyl-rhamanosyl-N-acetylglucosamyl-undecaprenyl diphosphate + UDPglucose → H+ + O16 antigen undecaprenyl diphosphate + UDP  (cytosol)

68. O16 antigen (flippase, cytoplasm to periplasm)
   O16 antigen undecaprenyl diphosphate [cytosol] → O16 antigen undecaprenyl diphosphate [periplasm]
   Genes: rfbX [ECDH1ME8569_1974]

69. O16 antigen polymerase (periplasm)
   2 O16 antigen undecaprenyl diphosphate → H+ + (O16 antigen)x2 undecaprenyl diphosphate + Undecaprenyl diphosphate  (periplasm)
   Genes: wbbH [ECDH1ME8569_1972] and cld [ECDH1ME8569_1963]

70. O16 antigen polymerase (periplasm)
   (O16 antigen)x2 undecaprenyl diphosphate + O16 antigen undecaprenyl diphosphate → H+ + (O16 antigen)x3 undecaprenyl diphosphate + Undecaprenyl diphosphate  (periplasm)
   Genes: wbbH [ECDH1ME8569_1972] and cld [ECDH1ME8569_1963]

71. O16 antigen polymerase (periplasm)
   (O16 antigen)x3 undecaprenyl diphosphate + O16 antigen undecaprenyl diphosphate → H+ + (O16 antigen)x4 undecaprenyl diphosphate + Undecaprenyl diphosphate  (periplasm)
   Genes: wbbH [ECDH1ME8569_1972] and cld [ECDH1ME8569_1963]

72. Phosphoethanolamine lipid IVa transport via vector periplasm to extracellular
   Periplasmic lipid A binding protein + 1' Phosphoethanolamin lipidIVa → 1' Phosphoethanolamin lipidIVa  (periplasm)
   Genes: (EcDH1_0506 and EcDH1_3736 and EcDH1_3735) or (EcDH1_0506 and EcDH1_3736 and EcDH1_3735 and EcDH1_0508)

73. Phosphoethanolamine lipid IVa transport via vector periplasm to extracellular
   1' Phosphoethanolamin lipidIVa [periplasm] → Periplasmic lipid A binding protein [periplasm] + 1' Phosphoethanolamin lipidIVa [extracellular space]
   Genes: EcDH1_3545 and EcDH1_2985

Genes: lptA, lptB, yrbK, yjgP, yjgQ, msbA, rfaD, yeiU, rfaL, wzyE, wzzE, wzxE, lpxL, ECDH1ME8569_o0035, ddg, rfaB, rfaG, rfaI, rfaJ, gmhB, rfaE, rfaP, rfaY, rfaC, rfaF, rfaQ, waaU, kdsB, kdsC, kdsA, arnT, pagP, lpxB, wbbH, cld, rfbX, wbbI, wbbK, eptB, waaA, rfaZ, rfaS, lpcA, yfbE, lpxD, lpxC, arnA, acpP, lpxA, yfbW, arnF, arnD, arnC, lpxH, lpxK, EcDH1_0506, EcDH1_3736, EcDH1_3735, EcDH1_0508, wbbJ, EcDH1_3545, EcDH1_2985

Subsystem: Lipopolysaccharide Biosynthesis / Recycling